MNXR200613: reaction in the MetaNetX namespace

Reaction: ADP-L-glycero-beta-D-manno-heptose (MNXM1108522) + alpha-D-Kdo-(2->6)-tetra-acylated lipid A (H. pylori) (MNXM1560169) = alpha-Hep-(1->5)-tetra-acylated lipid A (H. pylori) (MNXM1560170) + H(+) (MNXM1) + ADP (MNXM40333)
Mass and charge balanced.
EC numbers: 2.4.99

The same reaction in each source database:
- MetaCyc RXN2DNV-13: ADP-L-glycero-beta-D-manno-heptose + alpha-D-Kdo-(2->6)-tetra-acylated lipid A (H. pylori) => alpha-Hep-(1->5)-tetra-acylated lipid A (H. pylori) + ADP + H+
